Lavandulyl diphosphate (cpd18035) in ModelSEED biochemistry

formula C10H17O7P2, charge -3; SMILES C=C(C)[C@@H](CC=C(C)C)COP(=O)([O-])OP(=O)([O-])[O-]; InChIKey LHLLBECTIHFNGQ-JTQLQIEISA-K

Synonyms: (R)-lavandulyl diphosphate; 5-methyl-2-(prop-1-en-2-yl)hex-4-en-1-yl diphosphate

KEGG C18052; MetaCyc CPD-9443; ChEBI 143949

Formed in:
- 2 DMAPP => PPi + Lavandulyl diphosphate (rxn13981, EC 2.5.1.69)
Consumed in:
- H2O + Lavandulyl diphosphate => PPi + (R)-lavandulol (rxn54913)
- H2O + Lavandulyl diphosphate => PPi + lavandulol (rxn60659)